Ortholog: proteasome activator subunit 3 (PA28 gamma)
KEGG ortholog K06698
Symbol: PSME3

Pathways
Proteasome (map03050)
Antigen processing and presentation (map04612)
Hepatitis C (map05160)

Functional classification
KEGG Orthology (KO) > Brite Hierarchies > Protein families: genetic information processing > Proteasome
KEGG Orthology (KO) > Brite Hierarchies > Protein families: signaling and cellular processes > Exosome
Proteasome > Eukaryotic proteasome > Regulatory particles > PA28 (11S REG)
Exosome > Exosomal proteins > Exosomal proteins of haemopoietic cells  (B-cell, T-cell, DC-cell, reticulocyte, and mast cell)

Genes in model organisms
Homo sapiens (human): PSME3
Mus musculus (house mouse): Psme3
Drosophila melanogaster (fruit fly): REG
Caenorhabditis elegans (nematode): psme-3
Rattus norvegicus (rat): Psme3
Danio rerio (zebrafish): psme3

Cross-references
GO: 0008538

References
Albertsen HM et al. A physical map and candidate genes in the BRCA1 region on chromosome 17q12-21. Nat Genet 7:472-9 (1994) PMID:7951316
Zhang Z and Zhang R. Proteasome activator PA28 gamma regulates p53 by enhancing its MDM2-mediated degradation. EMBO J 27:852-64 (2008) doi:10.1038/emboj.2008.25
